trienomycin A
Homo sapiens, Comparative Toxicogenomics Database, MeSH C045958

Interactions in context:
- trienomycin A inhibits the reaction [TNF protein results in increased expression of and affects the localization of ICAM1 protein] (PMID 21448188)
- trienomycin A inhibits the reaction [Thapsigargin results in increased expression of XBP1 mRNA] (PMID 17917237)

Effects on cell and tissue processes:
- trienomycin A analog results in increased negative regulation of cell population proliferation, in MCF-7 Cells (PMID 22162786)
- trienomycin A analog results in increased negative regulation of cell population proliferation, in HeLa Cells (PMID 22162786)
- trienomycin A results in increased positive regulation of cell death, in HeLa Cells (PMID 2991181, 3841536)
